FUZ (Homo sapiens): relations recorded in Comparative Toxicogenomics Database
Gene-to-gene relations here were derived automatically, often by joining two papers through a shared chemical. They need not mean that one gene acts on the other.

FUZ has its expression controlled by INS [PMID 28628672]; PPARA [PMID 19710929].
FUZ is affected by 17beta-estradiol [PMID 31614463]; 2,2',4,4'-Tetrabromodiphenyl ether [PMID 32653021]; 2-methylcholine [PMID 21179406]; 3-isobutyl-1-methyl-7H-xanthine [PMID 28628672]; acrylamide [PMID 32763439]; all-trans-retinoic acid [PMID 23724009]; amiodarone [PMID 19774075]; benzo[a]pyrene [PMID 27901495]; bisphenol A [PMID 25181051, 28628672, 33670352]; bisphenol F [PMID 28628672]; cisplatin [PMID 27392435]; dexamethasone [PMID 28628672]; indometacin [PMID 28628672]; pirinixic acid [PMID 19710929]; sodium arsenite [PMID 25879800]; valproic acid [PMID 25979313].